Dapp1: innate immunity interactions
Curated in InnateDB. Organism: Mus musculus.

Dapp1 interacts with Irf8 (physical association; Dapp1 dna). chromatin immunoprecipitation array, macrophage, ascites, PMID 21731497